Pathway figure: Being a key enzyme of the anthocyanins biosynthetic pathway, the dihydroflavonol reductase (DFR) catalyzes the NADPH-dependent reduction of dihydroflavonols to corresponding products
Paper: A Root-Preferential DFR-Like Gene Encoding Dihydrokaempferol Reductase Involved in Anthocyanin Biosynthesis of Purple-Fleshed Sweet Potato. Xiaoqiang Liu, et al. Front Plant Sci. 2017;8:279. PMC5329058, F1

Caption: Being a key enzyme of the anthocyanins biosynthetic pathway, the dihydroflavonol reductase (DFR) catalyzes the NADPH-dependent reduction of dihydroflavonols to corresponding products. DFR, dihydroflavonol 4-reductase.
